CD48 (CD48 molecule)
Signalling relations curated in SPIKE. Organism: Homo sapiens.

Upstream: NFkB activates (+) CD48 by transcription regulation [wolf i 1998, PMID 9786883]
Interacts with: CD244 [PMID 18296487]; CD2 (IP) [PMID 16189514]; LCK (IP) [PMID 16189514]; EEF1D (IP) [PMID 16169070]; FYN (IP) [PMID 16713569]; BRIX1 (IP) [PMID 16169070]